Curated chemical-gene interactions, Comparative Toxicogenomics Database
Organism: Rattus norvegicus

The compound results in decreased expression of protein:
- Smad3, Tgfb1 (PMID 39164375)

The compound results in increased expression of protein:
- Smad7, Tlr4 (PMID 39164375)

The compound results in decreased localization of protein:
- Stat3 (PMID 39164375)

The compound results in decreased localization of protein modified form:
- Stat3 (PMID 39164375)

Effects on cell and tissue processes:
- the compound results in increased positive regulation of apoptotic process, in Hepatic Stellate Cells, Cell Line (PMID 39164375)

Compound: lactucin (MeSH C516715)
